# conserved hypothetical protein (PA0529)

Organism: Pseudomonas aeruginosa PAO1
Location: Cytoplasmic
Specific function: catalytic activity, molybdenum ion binding, pyridoxal phosphate binding

## Gene Ontology
Function: catalytic activity; molybdenum ion binding; pyridoxal phosphate binding